Pathway figure: PPI plot of IR and fatty acid oxidation
Paper: Radix Polygoni Multiflori and Its Main Component Emodin Attenuate Non-Alcoholic Fatty Liver Disease in Zebrafish by Regulation of AMPK Signaling Pathway. Linyuan Yu, et al. Drug Des Devel Ther. 2020;14:1493-1506. PMC7167271, F9
Candidate Homo sapiens genes, from OCR of the figure and alias matching: MTOR, FABP3, ACACA, IDH2, PHYH
